amino-acid racemase
KEGG reaction R01265

Equation
L-Amino acid <=> D-Amino acid

Compounds
  L-Amino acid (C00151, C2H4NO2R)
  D-Amino acid (C00405, C2H4NO2R)

Substrate-product pairs
  L-Amino acid / D-Amino acid (RC00480)

Enzymes
  amino-acid racemase (EC 5.1.1.10)

Comment
  general reaction

Cross-references
  RHEA: 18320
